HIST1H1D: innate immunity interactions
Curated in InnateDB. Organism: Homo sapiens.

- RNF2 (RING1B) physically associates with HIST1H1D (physical association). coimmunoprecipitation, epithelial cell, prostate gland, PMID 24457600